Foxp2: innate immunity interactions
Curated in InnateDB. Organism: Mus musculus.

- Foxp2 interacts with Gatad2b (physical association). anti tag coimmunoprecipitation, epithelial cell, embryonic kidney cell line, PMID 20185820